MNXR95910: arabinan complex formation (M tb)

Reaction: 12 D-arabinose + 8 Mannose capped hexa arabinofuranoside + 12 Tetra-arabinofuranoside = Arabinan complex (Mtb) + 32 H2O
Not balanced or not checked.

The same reaction in each source database:
- BiGG ARABF: 32 H2O H2O + Arabinan complex (Mtb) = 12 D Arabinose C5H10O5 + 12 Tetra-arabinofuranoside + 8 Mannose capped hexa arabinofuranoside
- ModelSEED rxn10719 (arabinan complex formation (M tb); ARABF): 12 D-Arabinose + 8 mannose capped hexa arabinofuranoside + 12 tetra-arabinofuranoside = 32 H2O + arabinan complex (Mtb)
